Measured equilibrium constants and enthalpies of enzyme-catalysed reactions
UDPglucose(aq) + sinapate(aq) = UDP(aq) + 1-sinapoyl-D-glucose(aq)
  Mock H.-P.; Strack D.; Phytochemistry; 32 575 (1993). Method: HPLC. Buffer: Mes (0.090 mol dm-3).
  - K' 0.21, T 303.15 K, pH 6, rating C

Thermodynamics of the reactions of sinapate 1-glucosyltransferase (EC 2.4.1.120), NIST TECRDB.